MNXR115433: cytosol alanyl aminopeptidase

Reaction: L-alanine + N-terminal L-alpha-amino-acid residue = a peptide with an N-terminal L-alanine + H2O
Mass and charge balanced.
EC numbers: 3.4.11.14 (cytosol alanyl aminopeptidase); 3.4.11.2 (membrane alanyl aminopeptidase)

The same reaction in each source database:
- MetaCyc 3.4.11.2-RXN: a peptide with an N-terminal L-alanine + H2O => L-alanine + a peptide
